MNXR155709: 2,4-dienoyl-CoA reductase (NADPH) (10:2(2E,4Z))

Reaction: (2E,4Z)-decadienoyl-CoA (MNXM1092633) + NADPH (MNXM738702) = (3E)-decenoyl-CoA (MNXM1092798) + NADP(+) (MNXM5)
Not balanced or not checked.
Compounds:
- (2E,4Z)-decadienoyl-CoA (MNXM1092633; biggM:c4dde2coa)
- NADPH (MNXM738702; chebi:57783), C21H26N7O17P3, charge -4, SMILES NC(=O)C1=CN([C@@H]2O[C@H](COP(=O)([O-])OP(=O)([O-])OC[C@H]3O[C@@H](N4C=NC5=C4N=CN=C5N)[C@H](OP(=O)([O-])[O-])[C@@H]3O)[C@@H](O)[C@H]2O)C=CC1
- (3E)-decenoyl-CoA (MNXM1092798; biggM:dc3coa)
- NADP(+) (MNXM5; chebi:58349), C21H25N7O17P3, charge -3, SMILES NC(=O)C1=CC=C[N+]([C@@H]2O[C@H](COP(=O)([O-])OP(=O)([O-])OC[C@H]3O[C@@H](N4C=NC5=C4N=CN=C5N)[C@H](OP(=O)([O-])[O-])[C@@H]3O)[C@@H](O)[C@H]2O)=C1

The same reaction in each source database:
- BiGG DECOAR102_2E4Z_m (2,4-dienoyl-CoA reductase (NADPH) (10:2(2E,4Z))): Nicotinamide adenine dinucleotide phosphate + (3E)-decenoyl-CoA = H+ + Nicotinamide adenine dinucleotide phosphate - reduced + (2E,4Z)-decadienoyl-CoA
- BiGG DECOAR102_2E4Z_x (2,4-dienoyl-CoA reductase (NADPH) (10:2(2E,4Z))): Nicotinamide adenine dinucleotide phosphate + (3E)-decenoyl-CoA = H+ + Nicotinamide adenine dinucleotide phosphate - reduced + (2E,4Z)-decadienoyl-CoA
